Acrolein (part 4 of 29)
Homo sapiens, Comparative Toxicogenomics Database, MeSH D000171

- [Acrolein co-treated with methacrylaldehyde co-treated with alpha-pinene co-treated with Ozone] results in increased expression of BOD1 mRNA (PMID 32699268)
- [Air Pollutants results in increased abundance of [Acrolein co-treated with methacrylaldehyde co-treated with alpha-pinene co-treated with Ozone]] which results in increased expression of BOD1 mRNA (PMID 32699268)
- [Acrolein co-treated with methacrylaldehyde co-treated with alpha-pinene co-treated with Ozone] results in increased expression of BORA mRNA (PMID 32699268)
- [Air Pollutants results in increased abundance of [Acrolein co-treated with methacrylaldehyde co-treated with alpha-pinene co-treated with Ozone]] which results in increased expression of BORA mRNA (PMID 32699268)
- [Acrolein co-treated with methacrylaldehyde co-treated with alpha-pinene co-treated with Ozone] results in decreased expression of BPTF mRNA (PMID 32699268)
- [Air Pollutants results in increased abundance of [Acrolein co-treated with methacrylaldehyde co-treated with alpha-pinene co-treated with Ozone]] which results in decreased expression of BPTF mRNA (PMID 32699268)
- [Acrolein co-treated with methacrylaldehyde co-treated with alpha-pinene co-treated with Ozone] results in decreased expression of BRCA1 mRNA (PMID 32699268)
- [Air Pollutants results in increased abundance of [Acrolein co-treated with methacrylaldehyde co-treated with alpha-pinene co-treated with Ozone]] which results in decreased expression of BRCA1 mRNA (PMID 32699268)
- [Acrolein co-treated with methacrylaldehyde co-treated with alpha-pinene co-treated with Ozone] results in decreased expression of BRD1 mRNA (PMID 32699268)
- [Air Pollutants results in increased abundance of [Acrolein co-treated with methacrylaldehyde co-treated with alpha-pinene co-treated with Ozone]] which results in decreased expression of BRD1 mRNA (PMID 32699268)
- [Acrolein co-treated with methacrylaldehyde co-treated with alpha-pinene co-treated with Ozone] results in decreased expression of and results in increased oxidation of BRD2 mRNA (PMID 32699268)
- [Air Pollutants results in increased abundance of [Acrolein co-treated with methacrylaldehyde co-treated with alpha-pinene co-treated with Ozone]] which results in decreased expression of and results in increased oxidation of BRD2 mRNA (PMID 32699268)
- [Acrolein co-treated with methacrylaldehyde co-treated with alpha-pinene co-treated with Ozone] results in decreased expression of and results in increased oxidation of BRD8 mRNA (PMID 32699268)
- [Air Pollutants results in increased abundance of [Acrolein co-treated with methacrylaldehyde co-treated with alpha-pinene co-treated with Ozone]] which results in decreased expression of and results in increased oxidation of BRD8 mRNA (PMID 32699268)
- [Acrolein co-treated with methacrylaldehyde co-treated with Ozone] results in increased expression of BRF1 mRNA (PMID 32845096)
- [Acrolein co-treated with methacrylaldehyde co-treated with alpha-pinene co-treated with Ozone] results in increased oxidation of BROX mRNA (PMID 32699268)
- [Air Pollutants results in increased abundance of [Acrolein co-treated with methacrylaldehyde co-treated with alpha-pinene co-treated with Ozone]] which results in increased oxidation of BROX mRNA (PMID 32699268)
- [Acrolein co-treated with methacrylaldehyde co-treated with Ozone] results in increased expression of BRPF3 mRNA (PMID 32845096)
- [Acrolein co-treated with methacrylaldehyde co-treated with alpha-pinene co-treated with Ozone] results in decreased expression of BSDC1 mRNA (PMID 32699268)
- [Air Pollutants results in increased abundance of [Acrolein co-treated with methacrylaldehyde co-treated with alpha-pinene co-treated with Ozone]] which results in decreased expression of BSDC1 mRNA (PMID 32699268)
- [Acrolein co-treated with methacrylaldehyde co-treated with alpha-pinene co-treated with Ozone] results in increased oxidation of BSG mRNA (PMID 32699268)
- [Acrolein co-treated with methacrylaldehyde co-treated with Ozone] results in increased oxidation of BSG mRNA (PMID 32845096)
- [Air Pollutants results in increased abundance of [Acrolein co-treated with methacrylaldehyde co-treated with alpha-pinene co-treated with Ozone]] which results in increased oxidation of BSG mRNA (PMID 32699268)
- [Acrolein co-treated with methacrylaldehyde co-treated with alpha-pinene co-treated with Ozone] results in decreased expression of BTBD3 mRNA (PMID 32699268)
- [Acrolein co-treated with methacrylaldehyde co-treated with Ozone] results in decreased expression of BTBD3 mRNA (PMID 32845096)
- [Air Pollutants results in increased abundance of [Acrolein co-treated with methacrylaldehyde co-treated with alpha-pinene co-treated with Ozone]] which results in decreased expression of BTBD3 mRNA (PMID 32699268)
- [Acrolein co-treated with methacrylaldehyde co-treated with alpha-pinene co-treated with Ozone] results in decreased expression of and results in increased oxidation of BTBD7 mRNA (PMID 32699268)
- [Air Pollutants results in increased abundance of [Acrolein co-treated with methacrylaldehyde co-treated with alpha-pinene co-treated with Ozone]] which results in decreased expression of and results in increased oxidation of BTBD7 mRNA (PMID 32699268)
- [Acrolein co-treated with methacrylaldehyde co-treated with alpha-pinene co-treated with Ozone] results in increased oxidation of BTBD8 mRNA (PMID 32699268)
- [Air Pollutants results in increased abundance of [Acrolein co-treated with methacrylaldehyde co-treated with alpha-pinene co-treated with Ozone]] which results in increased oxidation of BTBD8 mRNA (PMID 32699268)
- [Acrolein co-treated with methacrylaldehyde co-treated with alpha-pinene co-treated with Ozone] results in decreased expression of BTRC mRNA (PMID 32699268)
- [Air Pollutants results in increased abundance of [Acrolein co-treated with methacrylaldehyde co-treated with alpha-pinene co-treated with Ozone]] which results in decreased expression of BTRC mRNA (PMID 32699268)
- [Acrolein co-treated with methacrylaldehyde co-treated with alpha-pinene co-treated with Ozone] results in increased oxidation of BUB1 mRNA (PMID 32699268)
- [Air Pollutants results in increased abundance of [Acrolein co-treated with methacrylaldehyde co-treated with alpha-pinene co-treated with Ozone]] which results in increased oxidation of BUB1 mRNA (PMID 32699268)
- [Acrolein co-treated with methacrylaldehyde co-treated with alpha-pinene co-treated with Ozone] results in increased oxidation of BUD31 mRNA (PMID 32699268)
- [Acrolein co-treated with methacrylaldehyde co-treated with Ozone] results in increased oxidation of BUD31 mRNA (PMID 32845096)
- [Air Pollutants results in increased abundance of [Acrolein co-treated with methacrylaldehyde co-treated with alpha-pinene co-treated with Ozone]] which results in increased oxidation of BUD31 mRNA (PMID 32699268)
- [Acrolein co-treated with methacrylaldehyde co-treated with alpha-pinene co-treated with Ozone] results in increased oxidation of BZW1 mRNA (PMID 32699268)
- [Air Pollutants results in increased abundance of [Acrolein co-treated with methacrylaldehyde co-treated with alpha-pinene co-treated with Ozone]] which results in increased oxidation of BZW1 mRNA (PMID 32699268)
- [Acrolein co-treated with methacrylaldehyde co-treated with alpha-pinene co-treated with Ozone] results in increased oxidation of BZW2 mRNA (PMID 32699268)
- [Acrolein co-treated with methacrylaldehyde co-treated with Ozone] results in increased oxidation of BZW2 mRNA (PMID 32845096)
- [Air Pollutants results in increased abundance of [Acrolein co-treated with methacrylaldehyde co-treated with alpha-pinene co-treated with Ozone]] which results in increased oxidation of BZW2 mRNA (PMID 32699268)
- [Acrolein co-treated with methacrylaldehyde co-treated with Ozone] results in increased oxidation of C11ORF58 mRNA (PMID 32845096)
- [Acrolein co-treated with methacrylaldehyde co-treated with alpha-pinene co-treated with Ozone] results in increased oxidation of C1QBP mRNA (PMID 32699268)
- [Air Pollutants results in increased abundance of [Acrolein co-treated with methacrylaldehyde co-treated with alpha-pinene co-treated with Ozone]] which results in increased oxidation of C1QBP mRNA (PMID 32699268)
- [Acrolein co-treated with methacrylaldehyde co-treated with alpha-pinene co-treated with Ozone] results in increased expression of C1QTNF6 mRNA (PMID 32699268)
- [Air Pollutants results in increased abundance of [Acrolein co-treated with methacrylaldehyde co-treated with alpha-pinene co-treated with Ozone]] which results in increased expression of C1QTNF6 mRNA (PMID 32699268)
- [Acrolein co-treated with methacrylaldehyde co-treated with alpha-pinene co-treated with Ozone] results in decreased expression of C1R mRNA (PMID 32699268)
- [Air Pollutants results in increased abundance of [Acrolein co-treated with methacrylaldehyde co-treated with alpha-pinene co-treated with Ozone]] which results in decreased expression of C1R mRNA (PMID 32699268)
- [Acrolein co-treated with methacrylaldehyde co-treated with alpha-pinene co-treated with Ozone] results in increased oxidation of C1S mRNA (PMID 32699268)
- [Air Pollutants results in increased abundance of [Acrolein co-treated with methacrylaldehyde co-treated with alpha-pinene co-treated with Ozone]] which results in increased oxidation of C1S mRNA (PMID 32699268)
- [Acrolein co-treated with methacrylaldehyde co-treated with alpha-pinene co-treated with Ozone] results in decreased expression of C2CD2 mRNA (PMID 32699268)
- [Air Pollutants results in increased abundance of [Acrolein co-treated with methacrylaldehyde co-treated with alpha-pinene co-treated with Ozone]] which results in decreased expression of C2CD2 mRNA (PMID 32699268)
- [Acrolein co-treated with methacrylaldehyde co-treated with alpha-pinene co-treated with Ozone] results in increased oxidation of C4A mRNA (PMID 32699268)
- [Air Pollutants results in increased abundance of [Acrolein co-treated with methacrylaldehyde co-treated with alpha-pinene co-treated with Ozone]] which results in increased oxidation of C4A mRNA (PMID 32699268)
- [Acrolein co-treated with methacrylaldehyde co-treated with alpha-pinene co-treated with Ozone] results in increased oxidation of C4B mRNA (PMID 32699268)
- [Air Pollutants results in increased abundance of [Acrolein co-treated with methacrylaldehyde co-treated with alpha-pinene co-treated with Ozone]] which results in increased oxidation of C4B mRNA (PMID 32699268)
- [Acrolein co-treated with methacrylaldehyde co-treated with alpha-pinene co-treated with Ozone] results in decreased expression of C5ORF24 mRNA (PMID 32699268)
- [Air Pollutants results in increased abundance of [Acrolein co-treated with methacrylaldehyde co-treated with alpha-pinene co-treated with Ozone]] which results in decreased expression of C5ORF24 mRNA (PMID 32699268)
- [Acrolein co-treated with methacrylaldehyde co-treated with alpha-pinene co-treated with Ozone] results in decreased expression of CABIN1 mRNA (PMID 32699268)
- [Air Pollutants results in increased abundance of [Acrolein co-treated with methacrylaldehyde co-treated with alpha-pinene co-treated with Ozone]] which results in decreased expression of CABIN1 mRNA (PMID 32699268)
- [Acrolein co-treated with methacrylaldehyde co-treated with Ozone] results in decreased expression of CACYBP mRNA (PMID 32845096)
- [Acrolein co-treated with methacrylaldehyde co-treated with alpha-pinene co-treated with Ozone] results in decreased expression of CAD mRNA (PMID 32699268)
- [Air Pollutants results in increased abundance of [Acrolein co-treated with methacrylaldehyde co-treated with alpha-pinene co-treated with Ozone]] which results in decreased expression of CAD mRNA (PMID 32699268)
- [Acrolein co-treated with methacrylaldehyde co-treated with alpha-pinene co-treated with Ozone] results in increased oxidation of CALCOCO2 mRNA (PMID 32699268)
- [Air Pollutants results in increased abundance of [Acrolein co-treated with methacrylaldehyde co-treated with alpha-pinene co-treated with Ozone]] which results in increased oxidation of CALCOCO2 mRNA (PMID 32699268)
- [Acrolein co-treated with methacrylaldehyde co-treated with alpha-pinene co-treated with Ozone] results in decreased expression of CALD1 mRNA (PMID 32699268)
- [Acrolein co-treated with methacrylaldehyde co-treated with Ozone] results in increased oxidation of CALD1 mRNA (PMID 32845096)
- [Air Pollutants results in increased abundance of [Acrolein co-treated with methacrylaldehyde co-treated with alpha-pinene co-treated with Ozone]] which results in decreased expression of CALD1 mRNA (PMID 32699268)
- [Acrolein co-treated with methacrylaldehyde co-treated with alpha-pinene co-treated with Ozone] results in increased expression of and results in increased oxidation of CALM1 mRNA (PMID 32699268)
- [Acrolein co-treated with methacrylaldehyde co-treated with Ozone] results in increased oxidation of CALM1 mRNA (PMID 32845096)
- [Air Pollutants results in increased abundance of [Acrolein co-treated with methacrylaldehyde co-treated with alpha-pinene co-treated with Ozone]] which results in increased expression of and results in increased oxidation of CALM1 mRNA (PMID 32699268)
- [Acrolein co-treated with methacrylaldehyde co-treated with alpha-pinene co-treated with Ozone] results in decreased expression of CALM2 mRNA (PMID 32699268)
- [Air Pollutants results in increased abundance of [Acrolein co-treated with methacrylaldehyde co-treated with alpha-pinene co-treated with Ozone]] which results in decreased expression of CALM2 mRNA (PMID 32699268)
- [Acrolein co-treated with methacrylaldehyde co-treated with alpha-pinene co-treated with Ozone] results in increased oxidation of CALR mRNA (PMID 32699268)
- [Acrolein co-treated with methacrylaldehyde co-treated with Ozone] results in increased oxidation of CALR mRNA (PMID 32845096)
- [Air Pollutants results in increased abundance of [Acrolein co-treated with methacrylaldehyde co-treated with alpha-pinene co-treated with Ozone]] which results in increased oxidation of CALR mRNA (PMID 32699268)
- [Acrolein co-treated with methacrylaldehyde co-treated with alpha-pinene co-treated with Ozone] results in decreased expression of CAMK4 mRNA (PMID 32699268)
- [Air Pollutants results in increased abundance of [Acrolein co-treated with methacrylaldehyde co-treated with alpha-pinene co-treated with Ozone]] which results in decreased expression of CAMK4 mRNA (PMID 32699268)
- [Acrolein co-treated with methacrylaldehyde co-treated with alpha-pinene co-treated with Ozone] results in increased oxidation of CAMKK1 mRNA (PMID 32699268)
- [Air Pollutants results in increased abundance of [Acrolein co-treated with methacrylaldehyde co-treated with alpha-pinene co-treated with Ozone]] which results in increased oxidation of CAMKK1 mRNA (PMID 32699268)
- [Acrolein co-treated with methacrylaldehyde co-treated with alpha-pinene co-treated with Ozone] results in decreased expression of CAMSAP1 mRNA (PMID 32699268)
- [Air Pollutants results in increased abundance of [Acrolein co-treated with methacrylaldehyde co-treated with alpha-pinene co-treated with Ozone]] which results in decreased expression of CAMSAP1 mRNA (PMID 32699268)
- [Acrolein co-treated with methacrylaldehyde co-treated with alpha-pinene co-treated with Ozone] results in increased expression of CANT1 mRNA (PMID 32699268)
- [Air Pollutants results in increased abundance of [Acrolein co-treated with methacrylaldehyde co-treated with alpha-pinene co-treated with Ozone]] which results in increased expression of CANT1 mRNA (PMID 32699268)
- [Acrolein co-treated with methacrylaldehyde co-treated with alpha-pinene co-treated with Ozone] results in decreased expression of and results in increased oxidation of CANX mRNA (PMID 32699268)
- [Air Pollutants results in increased abundance of [Acrolein co-treated with methacrylaldehyde co-treated with alpha-pinene co-treated with Ozone]] which results in decreased expression of and results in increased oxidation of CANX mRNA (PMID 32699268)
- [Acrolein co-treated with methacrylaldehyde co-treated with alpha-pinene co-treated with Ozone] results in increased oxidation of CAP1 mRNA (PMID 32699268)
- [Acrolein co-treated with methacrylaldehyde co-treated with Ozone] results in increased oxidation of CAP1 mRNA (PMID 32845096)
- [Air Pollutants results in increased abundance of [Acrolein co-treated with methacrylaldehyde co-treated with alpha-pinene co-treated with Ozone]] which results in increased oxidation of CAP1 mRNA (PMID 32699268)
- [Acrolein co-treated with methacrylaldehyde co-treated with alpha-pinene co-treated with Ozone] results in increased oxidation of CAPG mRNA (PMID 32699268)
- [Acrolein co-treated with methacrylaldehyde co-treated with Ozone] results in increased oxidation of CAPG mRNA (PMID 32845096)
- [Air Pollutants results in increased abundance of [Acrolein co-treated with methacrylaldehyde co-treated with alpha-pinene co-treated with Ozone]] which results in increased oxidation of CAPG mRNA (PMID 32699268)
- [Acrolein co-treated with methacrylaldehyde co-treated with Ozone] results in increased oxidation of CAPN1 mRNA (PMID 32845096)
- [Acrolein co-treated with methacrylaldehyde co-treated with alpha-pinene co-treated with Ozone] results in increased oxidation of CAPN10 mRNA (PMID 32699268)
- [Air Pollutants results in increased abundance of [Acrolein co-treated with methacrylaldehyde co-treated with alpha-pinene co-treated with Ozone]] which results in increased oxidation of CAPN10 mRNA (PMID 32699268)
- [Acrolein co-treated with methacrylaldehyde co-treated with Ozone] results in decreased expression of CAPN2 mRNA (PMID 32845096)
- [Acrolein co-treated with methacrylaldehyde co-treated with alpha-pinene co-treated with Ozone] results in increased expression of CAPN5 mRNA (PMID 32699268)
- [Air Pollutants results in increased abundance of [Acrolein co-treated with methacrylaldehyde co-treated with alpha-pinene co-treated with Ozone]] which results in increased expression of CAPN5 mRNA (PMID 32699268)
- [Acrolein co-treated with methacrylaldehyde co-treated with alpha-pinene co-treated with Ozone] results in decreased expression of and results in increased oxidation of CAPRIN1 mRNA (PMID 32699268)
- [Acrolein co-treated with methacrylaldehyde co-treated with Ozone] results in increased oxidation of CAPRIN1 mRNA (PMID 32845096)
- [Air Pollutants results in increased abundance of [Acrolein co-treated with methacrylaldehyde co-treated with alpha-pinene co-treated with Ozone]] which results in decreased expression of and results in increased oxidation of CAPRIN1 mRNA (PMID 32699268)
- [Acrolein co-treated with methacrylaldehyde co-treated with alpha-pinene co-treated with Ozone] results in increased oxidation of CAPZA1 mRNA (PMID 32699268)
- [Air Pollutants results in increased abundance of [Acrolein co-treated with methacrylaldehyde co-treated with alpha-pinene co-treated with Ozone]] which results in increased oxidation of CAPZA1 mRNA (PMID 32699268)
- [Acrolein co-treated with methacrylaldehyde co-treated with alpha-pinene co-treated with Ozone] results in increased expression of CARHSP1 mRNA (PMID 32699268)
- [Air Pollutants results in increased abundance of [Acrolein co-treated with methacrylaldehyde co-treated with alpha-pinene co-treated with Ozone]] which results in increased expression of CARHSP1 mRNA (PMID 32699268)
- 3-methyladenine promotes the reaction [[Acrolein co-treated with Lipopolysaccharides] results in increased cleavage of CASP1 protein] (PMID 30205151)
- 3-methyladenine promotes the reaction [Acrolein results in increased expression of CASP1 protein] (PMID 34238121)
- Acetylcysteine inhibits the reaction [[Acrolein co-treated with Lipopolysaccharides] results in increased cleavage of CASP1 protein] (PMID 30205151)
- Acetylcysteine inhibits the reaction [Acrolein promotes the reaction [Lipopolysaccharides results in increased expression of and results in increased cleavage of CASP1 protein]] (PMID 36055550)
- Acetylcysteine inhibits the reaction [Acrolein results in increased expression of and results in increased cleavage of CASP1 protein] (PMID 36055550)
- Acetylcysteine inhibits the reaction [Acrolein results in increased expression of CASP1 protein] (PMID 34238121)
- Acetylcysteine inhibits the reaction [Lipopolysaccharides promotes the reaction [Acrolein results in increased expression of and results in increased cleavage of CASP1 protein]] (PMID 36055550)
- [Acrolein co-treated with Lipopolysaccharides] results in increased cleavage of CASP1 protein (PMID 30205151)
- [Acrolein co-treated with methacrylaldehyde co-treated with alpha-pinene co-treated with Ozone] results in increased oxidation of CASP1 mRNA (PMID 32699268)
- Acrolein promotes the reaction [Lipopolysaccharides results in increased expression of and results in increased cleavage of CASP1 protein] (PMID 36055550)
- Acrolein results in increased expression of and results in increased cleavage of CASP1 protein (PMID 36055550)
- [Air Pollutants results in increased abundance of [Acrolein co-treated with methacrylaldehyde co-treated with alpha-pinene co-treated with Ozone]] which results in increased oxidation of CASP1 mRNA (PMID 32699268)
- belnacasan inhibits the reaction [[Acrolein co-treated with Lipopolysaccharides] results in increased cleavage of CASP1 protein] (PMID 30205151)
- Lipopolysaccharides promotes the reaction [Acrolein results in increased expression of and results in increased cleavage of CASP1 protein] (PMID 36055550)
- NLRP3 protein affects the reaction [[Acrolein co-treated with Lipopolysaccharides] results in increased cleavage of CASP1 protein] (PMID 30205151)
- NLRP3 protein affects the reaction [Acrolein results in increased expression of CASP1 protein] (PMID 34238121)
- Sirolimus inhibits the reaction [[Acrolein co-treated with Lipopolysaccharides] results in increased cleavage of CASP1 protein] (PMID 30205151)
- [Acrolein co-treated with methacrylaldehyde co-treated with alpha-pinene co-treated with Ozone] affects the expression of CASP10 mRNA (PMID 32699268)
- [Acrolein co-treated with methacrylaldehyde co-treated with Ozone] affects the expression of CASP10 mRNA (PMID 32845096)
- [Air Pollutants results in increased abundance of [Acrolein co-treated with methacrylaldehyde co-treated with alpha-pinene co-treated with Ozone]] which affects the expression of CASP10 mRNA (PMID 32699268)
- 3-methyladenine inhibits the reaction [Acrolein results in increased cleavage of CASP3 protein] (PMID 29902662)
- [Acrolein co-treated with Zidovudine] results in increased cleavage of CASP3 protein (PMID 27238871)
- benzyloxycarbonyl-valyl-alanyl-aspartic acid analog inhibits the reaction [Acrolein results in increased cleavage of CASP3 protein] (PMID 29964147)
- TP53 protein affects the reaction [Acrolein results in increased cleavage of CASP3 protein] (PMID 29964147)
- [Acrolein co-treated with methacrylaldehyde co-treated with alpha-pinene co-treated with Ozone] results in increased expression of CASP7 mRNA (PMID 32699268)
- [Acrolein co-treated with methacrylaldehyde co-treated with Ozone] results in increased expression of CASP7 mRNA (PMID 32845096)
- [Air Pollutants results in increased abundance of [Acrolein co-treated with methacrylaldehyde co-treated with alpha-pinene co-treated with Ozone]] which results in increased expression of CASP7 mRNA (PMID 32699268)
- Acrolein inhibits the reaction [FAS protein results in increased activity of CASP8 protein] (PMID 17222828)
- Acrolein inhibits the reaction [FAS protein results in increased cleavage of CASP8 protein] (PMID 17222828)
- Acrolein promotes the reaction [Zidovudine results in increased cleavage of CASP8 protein] (PMID 27238871)
- Zidovudine promotes the reaction [Acrolein results in increased cleavage of CASP8 protein] (PMID 27238871)
- 3-methyladenine inhibits the reaction [Acrolein results in increased cleavage of CASP9 protein] (PMID 29902662)
- benzyloxycarbonyl-valyl-alanyl-aspartic acid analog inhibits the reaction [Acrolein results in increased cleavage of CASP9 protein] (PMID 29964147)
- TP53 protein affects the reaction [Acrolein results in increased cleavage of CASP9 protein] (PMID 29964147)
- [Acrolein co-treated with methacrylaldehyde co-treated with alpha-pinene co-treated with Ozone] results in increased oxidation of CAST mRNA (PMID 32699268)
- [Air Pollutants results in increased abundance of [Acrolein co-treated with methacrylaldehyde co-treated with alpha-pinene co-treated with Ozone]] which results in increased oxidation of CAST mRNA (PMID 32699268)
- [Acrolein co-treated with methacrylaldehyde co-treated with alpha-pinene co-treated with Ozone] results in decreased expression of CAV1 mRNA (PMID 32699268)
- [Air Pollutants results in increased abundance of [Acrolein co-treated with methacrylaldehyde co-treated with alpha-pinene co-treated with Ozone]] which results in decreased expression of CAV1 mRNA (PMID 32699268)
- [Acrolein co-treated with methacrylaldehyde co-treated with alpha-pinene co-treated with Ozone] results in decreased expression of CBL mRNA (PMID 32699268)
- [Air Pollutants results in increased abundance of [Acrolein co-treated with methacrylaldehyde co-treated with alpha-pinene co-treated with Ozone]] which results in decreased expression of CBL mRNA (PMID 32699268)
- [Acrolein co-treated with methacrylaldehyde co-treated with alpha-pinene co-treated with Ozone] results in increased expression of CBLB mRNA (PMID 32699268)
- [Air Pollutants results in increased abundance of [Acrolein co-treated with methacrylaldehyde co-treated with alpha-pinene co-treated with Ozone]] which results in increased expression of CBLB mRNA (PMID 32699268)
- [Acrolein co-treated with methacrylaldehyde co-treated with alpha-pinene co-treated with Ozone] results in increased expression of CBS mRNA (PMID 32699268)
- [Air Pollutants results in increased abundance of [Acrolein co-treated with methacrylaldehyde co-treated with alpha-pinene co-treated with Ozone]] which results in increased expression of CBS mRNA (PMID 32699268)
- [Acrolein co-treated with methacrylaldehyde co-treated with alpha-pinene co-treated with Ozone] results in decreased expression of CBX6 mRNA (PMID 32699268)
- [Air Pollutants results in increased abundance of [Acrolein co-treated with methacrylaldehyde co-treated with alpha-pinene co-treated with Ozone]] which results in decreased expression of CBX6 mRNA (PMID 32699268)
- [Acrolein co-treated with methacrylaldehyde co-treated with alpha-pinene co-treated with Ozone] results in increased oxidation of CC2D2A mRNA (PMID 32699268)
- [Air Pollutants results in increased abundance of [Acrolein co-treated with methacrylaldehyde co-treated with alpha-pinene co-treated with Ozone]] which results in increased oxidation of CC2D2A mRNA (PMID 32699268)
- [Acrolein co-treated with methacrylaldehyde co-treated with alpha-pinene co-treated with Ozone] results in increased oxidation of CCDC12 mRNA (PMID 32699268)
- [Air Pollutants results in increased abundance of [Acrolein co-treated with methacrylaldehyde co-treated with alpha-pinene co-treated with Ozone]] which results in increased oxidation of CCDC12 mRNA (PMID 32699268)
- [Acrolein co-treated with methacrylaldehyde co-treated with alpha-pinene co-treated with Ozone] results in increased oxidation of CCDC68 mRNA (PMID 32699268)
- [Air Pollutants results in increased abundance of [Acrolein co-treated with methacrylaldehyde co-treated with alpha-pinene co-treated with Ozone]] which results in increased oxidation of CCDC68 mRNA (PMID 32699268)
- [Acrolein co-treated with methacrylaldehyde co-treated with Ozone] results in increased expression of CCDC82 mRNA (PMID 32845096)
- [Acrolein co-treated with methacrylaldehyde co-treated with alpha-pinene co-treated with Ozone] results in increased oxidation of CCDC86 mRNA (PMID 32699268)
- [Air Pollutants results in increased abundance of [Acrolein co-treated with methacrylaldehyde co-treated with alpha-pinene co-treated with Ozone]] which results in increased oxidation of CCDC86 mRNA (PMID 32699268)
- [Acrolein co-treated with methacrylaldehyde co-treated with alpha-pinene co-treated with Ozone] results in decreased expression of and results in increased oxidation of CCDC88A mRNA (PMID 32699268)
- [Air Pollutants results in increased abundance of [Acrolein co-treated with methacrylaldehyde co-treated with alpha-pinene co-treated with Ozone]] which results in decreased expression of and results in increased oxidation of CCDC88A mRNA (PMID 32699268)
- [Acrolein co-treated with methacrylaldehyde co-treated with alpha-pinene co-treated with Ozone] results in increased oxidation of CCNB1 mRNA (PMID 32699268)
- [Air Pollutants results in increased abundance of [Acrolein co-treated with methacrylaldehyde co-treated with alpha-pinene co-treated with Ozone]] which results in increased oxidation of CCNB1 mRNA (PMID 32699268)
- [TP53 protein affects the susceptibility to Acrolein] which affects the localization of CCNB1 protein (PMID 29964147)
- [Acrolein co-treated with methacrylaldehyde co-treated with alpha-pinene co-treated with Ozone] results in increased oxidation of CCNB1IP1 mRNA (PMID 32699268)
- [Air Pollutants results in increased abundance of [Acrolein co-treated with methacrylaldehyde co-treated with alpha-pinene co-treated with Ozone]] which results in increased oxidation of CCNB1IP1 mRNA (PMID 32699268)
